Type: protein
Organism: Homo sapiens

Targets:
[this protein] up-regulates the quantity of dihydrofolate(2-) (small molecule) by relocalization. PMID 17129779
[this protein] up-regulates the quantity of heme (small molecule) by relocalization. PMID 32621820

Regulator: SLC46A1
Identifier: Q96NT5
Protein name: Proton-coupled folate transporter